asperdimycin A biosynthetic gene cluster (FunBGCs FBGC00732)

Organism: Aspergillus minisclerotigenes CBS 117635

Genes, in cluster order
- AmiNRPS (BDV30DRAFT_246569; KAB8276265.1): nonribosomal peptide synthetase AmiNRPS
- AmiP450 (BDV30DRAFT_235716; KAB8276264.1): cytochrome P450 monooxygenase AmiP450

References: PMID 38687842